Protein complexes predicted from mass spectrometry experiments, hu.MAP 3.0, confidence level 1 of 6 (1 is the highest)
Organism: Homo sapiens
Each line gives the genes, then the name.

H2BC13, SUPT16H -> Complex 00920.1
CLGN, RPN1, DDOST, DAD1, STT3B, LMF2, MAGT1 -> Complex 00921.1
ARL6IP5, ZDHHC22, PRRT1 -> Complex 00922.1
PLA1A, ZFP69B -> Complex 00923.1
FCAR, EFR3B -> Complex 00924.1
PLEKHN1, FAM219B, ELP2, ELP3, KPTN -> Complex 00925.1
USP27X, ATXN7L3, ATXN7L2, USP51, ENY2 -> Complex 00926.1
GLCE, HLA-DRB3 -> Complex 00927.1
SAPCD1, ARHGAP23 -> Complex 00928.1
DNM1L, TREML2, CHMP4C -> Complex 00929.1
MSH6, PELO, FBXL12 -> Complex 00930.1
RGL4, OCIAD1 -> Complex 00931.1
DUSP6, VASH2, NEIL1 -> Complex 00932.1
PHYH, PEX14, PEX5, NANOS1 -> Complex 00933.1
GTPBP6, DECR1, TRMT10C, HSD17B10, ELAC2, SLC35B3 -> Complex 00934.1
STRN, MAP4K4, PPFIA1, SLMAP, STRIP1, MINK1, CTTNBP2, SIKE1, STRN4, FGFR1OP2, TRAF3IP3, MOB4 -> Complex 00935.1
RSPO1, ALYREF, THOC6, THOC3, PRMT1, CHTOP -> Complex 00936.1
TRAF5, COG7 -> Complex 00937.1
LRCH2, DOCK8, LRCH1 -> Complex 00938.1
TMEM192, SEMA4A, SEC61A2 -> Complex 00939.1
LMNB1, TMCO1 -> Complex 00940.1
FLNB, HSPB7 -> Complex 00941.1
SHOX, KLHDC8B -> Complex 00942.1
TMEM44, LDHAL6A -> Complex 00943.1
HACD1, SLC15A1, SMIM20, TAMM41 -> Complex 00944.1
ZBTB42, RNF187 -> Complex 00945.1
BIRC5, CDCA8, INCENP, AURKC -> Complex 00946.1
MECP2, RABL6 -> Complex 00947.1
PLAAT3, OCLN, HBEGF -> Complex 00948.1
DDX59, HSD17B14 -> Complex 00949.1
LAD1, PSCA, RAET1L, CDHR1 -> Complex 00950.1
GYPB, BZW1, NOP9, EIF2B4, BZW2 -> Complex 00951.1
TCERG1, GH2, METAP1 -> Complex 00952.1
SLC25A53, STPG1, TIMCC, NKX3-1, PDE10A -> Complex 00953.1
KLK7, KPRP, MYCBPAP, ST8SIA1 -> Complex 00954.1
OVOL2, HMG20B -> Complex 00955.1
HPCAL1, NCALD, SSX1 -> Complex 00956.1
TNRC18, SIN3B, SAP30, ARID4A, FOXK2, ARID4B, BRMS1L, TGIF2LX, SIN3A, TGIF2, SAP130, ING2, SAP30L, BRMS1, SINHCAF, BAHCC1, ING1 -> Complex 00957.1
BTLA, ERVMER34-1 -> Complex 00958.1
ABCC9, ABCC8 -> Complex 00959.1
